Organism: Rhodospirillum rubrum (strain ATCC 11170 / ATH 1.1.1 / DSM 467 / LMG 4362 / NCIMB 8255 / S1)

Member: Glutamyl-tRNA reductase, gene hemA (Rru_A0749), UniProt Q2RWE2, EC 1.2.1.70
  (S)-4-amino-5-oxopentanoate + tRNA(Glu) + NADP(+) = L-glutamyl-tRNA(Glu) + NADPH + H(+) [RHEA:12344]
  Function: Catalyzes the NADPH-dependent reduction of glutamyl-tRNA(Glu) to glutamate 1-semialdehyde (GSA).
  Evidence for the pathway: by sequence model

Pathway: chlorophyll biosynthesis (porphyrin-containing compound metabolism) in Rhodospirillum rubrum (strain ATCC 11170 / ATH 1.1.1 / DSM 467 / LMG 4362 / NCIMB 8255 / S1).
